MINDY2 deubiquitinates RIPK1, leading to impaired the formation of TNF-R1 signaling complex (Human).
GO-CAM causal activity model. Organism: Homo sapiens.
Gene products: CASP3, CASP8, FADD, MINDY2, RIPK1, TRADD

Activities in causal order:
1. K48-linked deubiquitinase activity, enabled by MINDY2 [sequence similarity: GO_REF:0000024]
   input: RIPK1 [GO_REF:0000024]
   part of: protein K48-linked deubiquitination (part of negative regulation of extrinsic apoptotic signaling pathway via death domain receptors) [GO_REF:0000024]
   directly negatively regulates (-) step 2 (RIPK1 signaling adaptor activity) [sequence similarity: GO_REF:0000024]

2. signaling adaptor activity, enabled by RIPK1 (part of tumor necrosis factor receptor superfamily complex) [direct assay: PMID 41922760]
   input: FADD [PMID 8612133]; TRADD [PMID 8612133]
   part of: positive regulation of apoptotic process [PMID 8612133]
   directly positively regulates (+) step 3 (FADD protein-macromolecule adaptor activity) [direct assay: PMID 41922760]

3. protein-macromolecule adaptor activity, enabled by FADD [direct assay: PMID 16762833]
   input: CASP8 [PMID 16762833]
   occurs in: cytoplasm [PMID 22510408]
   part of: extrinsic apoptotic signaling pathway via death domain receptors [PMID 9184224]
   directly positively regulates (+) step 5 (CASP8 cysteine-type endopeptidase activity) [direct assay: PMID 16762833]; step 4 (CASP8 cysteine-type endopeptidase activity) [direct assay: PMID 16762833]

4. cysteine-type endopeptidase activity, enabled by CASP8 [direct assay: PMID 16920334]
   input: CASP3 [PMID 33852854]
   occurs in: cytoplasm [PMID 17167422]
   part of: protein maturation (part of extrinsic apoptotic signaling pathway via death domain receptors) [PMID 33852854]

5. cysteine-type endopeptidase activity, enabled by CASP8 [direct assay: PMID 21235526]
   input: RIPK1 [PMID 21235526]
   occurs in: cytoplasm [PMID 17167422]
   part of: negative regulation of ripoptosome assembly involved in necroptotic process (part of negative regulation of necroptotic process) [PMID 9184224]